Reaction: H2O + 2-Nitrophenyl-alpha-L-arabinopyranoside <-> alpha-L-Arabinose + o-Nitrophenol (SABIO-RK)

Escherichia coli: beta-galactosidase (EC 3.2.1.23).
  H2O + 2-Nitrophenyl-alpha-L-arabinopyranoside => o-Nitrophenol + alpha-L-Arabinose; kcat/Km(2-Nitrophenyl-alpha-L-arabinopyranoside) 17.1 M^-1 s^-1